Ortholog: serine/threonine-protein kinase haspin
KEGG ortholog K16315
Symbol: GSG2
EC: 2.7.11.1

Functional classification:
* KEGG Orthology (KO) > Brite Hierarchies > Protein families: metabolism > Protein kinases
* KEGG Orthology (KO) > Brite Hierarchies > Protein families: genetic information processing > Chromosome and associated proteins
* Enzymes > 2. Transferases > 2.7  Transferring phosphorus-containing groups > 2.7.11  Protein-serine/threonine kinases > 2.7.11.1  non-specific serine/threonine protein kinase
* Protein kinases > Serine/threonine kinases: Other > Haspin family
* Chromosome and associated proteins > Eukaryotic type > Centrosome formation proteins > Kinases and associated factors

Genes in model organisms:
* Homo sapiens (human): HASPIN
* Mus musculus (house mouse): Haspin
* Drosophila melanogaster (fruit fly): Haspin
* Caenorhabditis elegans (nematode): hasp-1
* Saccharomyces cerevisiae (budding yeast): ALK2, ALK1
* Arabidopsis thaliana (thale cress): Haspin
* Rattus norvegicus (rat): Haspin
* Danio rerio (zebrafish): haspin
* Schizosaccharomyces pombe (fission yeast): hrk1
* Oryza sativa japonica (Japanese rice): 4344041

References:
* Tanaka H et al. Cloning and characterization of human haspin gene encoding haploid germ cell-specific nuclear protein kinase. Mol Hum Reprod 7:211-8 (2001) doi:10.1093/molehr/7.3.211
* Wang F et al. A positive feedback loop involving Haspin and Aurora B promotes CPC accumulation at centromeres in mitosis. Curr Biol 21:1061-9 (2011) doi:10.1016/j.cub.2011.05.016
* Dai J et al. The kinase haspin is required for mitotic histone H3 Thr 3 phosphorylation and normal metaphase chromosome alignment. Genes Dev 19:472-88 (2005) doi:10.1101/gad.1267105
